Organism: Homo sapiens
EC: 3.6.4.13
Specific function: Has RNA-dependent ATPase activity. Represses the transcriptional activity of nuclear receptors.
Domains: DBP10CT (PF08147)

## Associated metabolites
Adenosine triphosphate; Water; ADP; Phosphate

## Gene Ontology
Biological process: regulation of transcription, DNA-dependent; transcription, DNA-dependent; RNA processing; intracellular estrogen receptor signaling pathway
Cellular component: nucleolus
Molecular function: ATP binding; RNA binding; estrogen receptor binding; transcription corepressor activity; ATP-dependent RNA helicase activity

Protein: ATP-dependent RNA helicase DDX54 (gene DDX54, UniProt Q8TDD1, HMDBP11685, locus 12q24.13); also called ATP-dependent RNA helicase DP97, DEAD box RNA helicase 97 kDa, DEAD box protein 54